Relations between molecules in a Homo sapiens pathway from PathBank.
The pairs below are inferred automatically from reactions and complexes. Any citations are for those, not for the pair itself.

- AADAT catalyses a step that precedes the step catalysed by AASS; DHTKD1 [PMID 2188967, 9727038, 11752427, 12126930, 15946682, 18056995 and 2 more]; DLD, DLST [PMID 2188967, 9727038, 11752427, 12126930, 15946682, 18056995 and 1 more].
- AASS catalyses a step that precedes the step catalysed by AADAT; ALDH7A1 [PMID 235294, 1169916, 6434529, 10775527, 16491085, 19885858].
- ACAA2 catalyses a step that precedes the step catalysed by ACADL [PMID 1047780, 4721607, 7775433, 7923814, 8241273, 8973539 and 7 more]; ACADM [PMID 1047780, 1730577, 1912723, 2565344, 3035565, 7318031 and 23 more]; ACADSB [PMID 1047780, 2565344, 3035565, 7698750, 7923814, 8276399 and 12 more]; ACADS [PMID 2565344, 3035565, 7649996, 7698750, 7775433, 7923814 and 15 more]; ACADVL [PMID 7649996, 7775433, 7923814, 9469587, 9568246, 9819701 and 8 more]; ACAT1 [PMID 676035, 3709573, 4721607, 7649996, 7775433, 7923814 and 14 more]; ACAT2 [PMID 15733928, 18371312]; CPT1A; CPT2 [PMID 1528846, 1988962, 4721607, 7649996, 7711730, 7775433 and 14 more]; DHTKD1 [PMID 2188967, 4721607, 8241273, 9727038, 11752427, 15946682]; DLD [PMID 1429740, 1542694, 2188967, 2914958, 3174635, 4721607 and 26 more]; DLST [PMID 1542694, 2188967, 4721607, 7649996, 7775433, 7923814 and 16 more]; HADHA [PMID 1550553, 4721607, 8241273]; HADHB [PMID 1550553, 3597357, 4062874, 4721607, 7649996, 7775433 and 18 more]; HADH, HSD17B10 [PMID 7567999, 7649996, 7775433, 7846063, 7923814, 7946524 and 13 more].
- ACADL catalyses a step that precedes the step catalysed by ACAA2 [PMID 1047780, 4721607, 7775433, 7923814, 8241273, 8973539 and 9 more]; ACADM [PMID 1047780, 1730577, 1912723, 2565344, 3035565, 7318031 and 15 more]; ACADSB [PMID 1047780, 2565344, 3035565, 7698750, 8276399, 8973539 and 9 more]; ACADS [PMID 1047780, 2565344, 3035565, 7698750, 8276399, 8973539 and 10 more]; ACADVL [PMID 1047780, 8973539, 9469587, 9510849, 9819701, 10407780 and 7 more]; ACAT1 [PMID 20167786, 34289383]; ECHS1 [PMID 1047780, 1540149, 1730577, 1912723, 7318031, 7775433 and 13 more]; GCDH [PMID 1047780, 8973539, 9469587, 9819701, 10407780, 11135616 and 1 more]; HADHA [PMID 1540149, 1550553, 13295225]; HADHB [PMID 1047780, 1540149, 1550553, 7775433, 7923814, 8973539 and 10 more].
- ACADM catalyses a step that precedes the step catalysed by ACAA2 [PMID 1047780, 2565344, 3035565, 3597357, 4062874, 7649996 and 16 more]; ACADL [PMID 1047780, 8973539, 9469587, 9819701, 10407780, 11135616 and 1 more]; ACADSB [PMID 1047780, 2565344, 3035565, 7698750, 8276399, 8973539 and 10 more]; ACADS [PMID 1047780, 2565344, 3035565, 7698750, 8276399, 8973539 and 9 more]; ACADVL [PMID 1047780, 2565344, 3035565, 8973539, 9469587, 9510849 and 8 more]; ACAT1 [PMID 676035, 2565344, 3035565, 9819701, 20195903, 20490924]; ECHS1 [PMID 1047780, 2565344, 3035565, 3597357, 7558027, 7698750 and 19 more]; GCDH [PMID 1047780, 8973539, 9469587, 9819701, 10407780, 11135616]; HADHA; HADHB [PMID 1047780, 2565344, 3035565, 3597357, 4062874, 7558027 and 25 more].
- ACADS catalyses a step that precedes the step catalysed by ACAA2 [PMID 2565344, 3035565, 3597357, 4062874, 7649996, 7775433 and 13 more]; ACADL, GCDH; ACADM [PMID 2565344, 3035565, 7698750, 8276399, 12359132, 12359260 and 3 more]; ACADSB [PMID 2565344, 3035565, 7698750, 8276399, 12359132, 12359260 and 1 more]; ACADVL [PMID 2565344, 3035565, 9510849, 11751554, 20195903, 20490924]; ACAT1 [PMID 676035, 2565344, 3035565, 20195903, 20490924]; ECHS1 [PMID 2565344, 3035565, 3597357, 7558027, 7698750, 8276399 and 9 more].
- ACADSB catalyses a step that precedes the step catalysed by ACAA2 [PMID 1047780, 7923814, 8973539, 9469587, 9568246, 9819701 and 5 more]; ACADL [PMID 1047780, 8973539, 9469587, 9819701, 10407780, 11135616 and 1 more]; ACADM [PMID 1047780, 1730577, 1912723, 2565344, 3035565, 7318031 and 14 more]; ACADS [PMID 1047780, 2565344, 3035565, 7698750, 8276399, 8973539 and 9 more]; ACADVL [PMID 1047780, 8973539, 9469587, 9510849, 9819701, 10407780 and 6 more]; ACAT1; ECHS1 [PMID 1047780, 1730577, 1912723, 1988037, 2112956, 2565344 and 21 more]; GCDH [PMID 1047780, 8973539, 9469587, 9819701, 10407780, 11135616].
- ACADVL catalyses a step that precedes the step catalysed by ACADL, ACADSB; ACADM [PMID 1730577, 2565344, 20195903, 20490924]; ACADS [PMID 2565344, 20195903, 20490924]; ECHS1 [PMID 1730577, 20195903, 20490924]; HADHA [PMID 1540149, 1550553, 13295225]; HADHB [PMID 1540149, 1550553, 7649996, 7775433, 7923814, 9469587 and 11 more].
- ACAT1 catalyses a step that precedes the step catalysed by ACAA2 [PMID 676035, 3597357, 3709573, 4062874, 4721607, 7649996 and 17 more]; ACADSB [PMID 676035, 2565344, 3035565, 7698750, 8276399, 12359132 and 2 more]; ACAT2 [PMID 5725512, 15733928, 17371050]; ACSL1 [PMID 676035, 8584017, 9784915, 10479480, 10548543, 10675551 and 2 more]; CPT2 [PMID 676035, 1528846, 1988962, 7711730, 11274214, 17371050 and 2 more]; DHTKD1 [PMID 2188967, 9727038, 11752427, 15946682, 17371050, 20167786 and 2 more]; DLD [PMID 676035, 1429740, 1542694, 2188967, 2365818, 2914958 and 19 more]; DLST [PMID 676035, 1542694, 2188967, 8076640, 9727038, 11752427 and 5 more]; HADHA [PMID 1550553, 20167786, 34289383]; HADHB [PMID 676035, 1550553, 3597357, 4062874, 7639525, 7649996 and 19 more]; HADH [PMID 676035, 17143551, 17143552, 20195903, 20490924]; HSD17B10 [PMID 676035, 12872843, 17143551, 17143552].
- ACAT2 catalyses a step that precedes the step catalysed by ACAA2 [PMID 15733928, 18371312]; ACADSB, DLST, HADHA; ACAT1 [PMID 5725512, 15733928, 17371050]; ACSL1 [PMID 1531127, 7911016, 8584017, 9380443, 9784915, 10479480 and 10 more]; CPT2 [PMID 44, 1528846, 3955080, 7551818, 7977144, 8214594 and 30 more]; DHTKD1 [PMID 15733928, 23141293]; DLD [PMID 2365818, 3718468, 9621512, 15733928]; HADHB [PMID 7639525, 15733928].
- ACSL1 catalyses a step that precedes the step catalysed by CPT1A [PMID 44, 1531127, 1988962, 3955080, 7551818, 7977144 and 41 more]; CPT2 [PMID 44, 1528846, 1531127, 1988962, 3955080, 7551818 and 38 more].
- ALDH7A1 catalyses a step that precedes the step catalysed by AADAT [PMID 12126930, 16491085, 18056995, 18056996, 19885858].
- CPT1A catalyses a step that precedes the step catalysed by ACAA2 [PMID 18371312, 29425493]; ACADL, ACADM, ACADVL, HADHA; ACSL1 [PMID 44, 1531127, 1988962, 3955080, 7551818, 7977144 and 43 more]; CPT2 [PMID 1528846, 9691089, 29425493]; HADHB [PMID 7639525, 29425493].
- CPT2 catalyses a step that precedes the step catalysed by ACAA2 [PMID 1528846, 7649996, 7775433, 7923814, 9469587, 9568246 and 10 more]; ACADL [PMID 8973539, 10407780, 11356167]; ACADM [PMID 1528846, 1988962, 2565344, 3035565, 9819701, 11274214 and 2 more]; ACADVL [PMID 1528846, 1540149, 1988962, 7711730, 9510849, 11274214 and 5 more]; ACAT1 [PMID 676035, 1528846, 5725512, 17371050]; ACAT2 [PMID 44, 1528846, 1988962, 3955080, 7551818, 7977144 and 32 more]; ACSL1 [PMID 44, 1528846, 1531127, 1988962, 3955080, 7551818 and 38 more]; CPT1A [PMID 1528846, 9691089]; DHTKD1 [PMID 1528846, 23141293]; DLD [PMID 1429740, 1528846, 1542694, 2365818, 2914958, 3718468 and 3 more]; DLST [PMID 1542694]; HADHA; HADHB [PMID 1528846, 1988962, 7639525, 7649996, 7775433, 7923814 and 12 more].
- DHTKD1 catalyses a step that precedes the step catalysed by GCDH [PMID 2188967, 9727038, 11705404, 11752427, 15274622, 15946682 and 2 more].
- DLD catalyses a step that precedes the step catalysed by ACAA2 [PMID 1429740, 2914958, 3174635, 4721607, 7649996, 7775433 and 15 more]; ACAT1 [PMID 676035, 3174635, 9045657, 12372595, 16049940, 16436377 and 2 more]; ACAT2, HADH, HADHA, HSD17B10; GCDH [PMID 2188967, 9727038, 11752427, 15274622, 15946682, 18775954]; HADHB [PMID 1429740, 2914958, 7649996, 7775433, 7923814, 9469587 and 10 more].
- DLST catalyses a step that precedes the step catalysed by GCDH [PMID 2188967, 9727038, 11752427, 15274622, 15946682, 18775954].
- ECHS1 catalyses a step that precedes the step catalysed by ACADL [PMID 1047780, 7775433, 7923814, 8973539, 9469587, 9568246 and 5 more]; ACADM [PMID 1047780, 2565344, 3035565, 7698750, 7923814, 8188708 and 15 more]; ACADSB [PMID 1047780, 2565344, 3035565, 7698750, 7923814, 8276399 and 12 more]; ACADS [PMID 2565344, 3035565, 7698750, 8188708, 8276399, 11580916 and 5 more]; HADHA [PMID 1121275]; HADHB [PMID 3597357, 4062874, 7558027, 7649996, 7775433, 7846063 and 20 more]; HADH [PMID 1121275, 2817332, 4452359, 6137188, 7558027, 7567999 and 27 more]; HSD17B10 [PMID 1121275, 4452359, 6137188, 7558027, 7567999, 7649996 and 26 more].
- GCDH catalyses a step that precedes the step catalysed by ACADL, ACADM, ACADS, ACADSB; ECHS1 [PMID 7558027, 9073515, 11705404].
- HADH catalyses a step that precedes the step catalysed by ACAA2 [PMID 2817332, 3597357, 4062874, 7567999, 7649996, 7775433 and 21 more]; ACAT1 [PMID 676035, 3709573, 8687463, 10231530, 17143551, 17143552 and 2 more]; ACAT2, DLD; ALDH7A1 [PMID 12654921, 20195903, 20490924]; ECHS1 [PMID 1730577, 1912723, 4452359, 6137188, 7318031, 7558027 and 27 more]; HADHA [PMID 1550553, 8687463]; HADHB [PMID 1550553, 2817332, 3597357, 4062874, 7558027, 7567999 and 27 more]; HSD17B10 [PMID 4452359, 6137188, 7567999, 7834997, 8962082, 11750882].
- HADHA catalyses a step that precedes the step catalysed by ACAA2 [PMID 1550553, 4721607, 8241273, 18371312]; ACADL [PMID 1540149, 1550553, 13295225, 19737925]; ACADM, ACADS [PMID 1550553, 3597357, 13295225]; ACADSB, ACADVL, ACAT2, ALDH7A1, CPT1A, ECHS1; ACAT1 [PMID 1550553, 3709573, 17371050, 19737925, 20167786, 34289383]; CPT2 [PMID 7711730, 19737925]; DHTKD1 [PMID 2188967, 9727038, 11752427, 15946682, 19737925]; DLD [PMID 2188967, 3174635, 7918575, 8076640, 9045657, 9727038 and 8 more]; DLST [PMID 2188967, 8076640, 9727038, 11752427, 15946682, 19737925 and 2 more]; HADH [PMID 2817332, 10231530]; HSD17B10 [PMID 9553139].
- HADHB catalyses a step that precedes the step catalysed by ACAA2 [PMID 1550553, 3597357, 4062874, 4721607, 7649996, 7775433 and 17 more]; ACADL [PMID 1047780, 1540149, 1550553, 7775433, 7923814, 8973539 and 9 more]; ACADM [PMID 1047780, 1550553, 1730577, 2565344, 3035565, 3597357 and 23 more]; ACADSB [PMID 1047780, 2565344, 3035565, 7698750, 7923814, 8276399 and 10 more]; ACADS [PMID 1550553, 2565344, 3035565, 3597357, 7649996, 7698750 and 18 more]; ACADVL [PMID 9510849, 11427448, 20195903, 20490924, 21281499]; ACAT1 [PMID 676035, 1550553, 3709573, 7649996, 7775433, 7923814 and 17 more]; ACAT2 [PMID 15733928]; ALDH7A1 [PMID 3597357, 4062874, 10453733, 10502673, 11047755]; CPT1A; CPT2 [PMID 1528846, 1988962, 7649996, 7711730, 7775433, 7923814 and 11 more]; DHTKD1 [PMID 2188967, 9727038, 11752427, 15946682, 19737925]; DLD [PMID 1429740, 1542694, 2188967, 2914958, 3174635, 7649996 and 25 more]; DLST [PMID 1542694, 2188967, 7649996, 7775433, 7923814, 8076640 and 15 more]; ECHS1 [PMID 1730577, 3597357, 4062874, 7558027, 7649996, 7775433 and 20 more]; HADH [PMID 7558027, 7567999, 7649996, 7775433, 7846063, 7923814 and 20 more]; HSD17B10 [PMID 7558027, 7567999, 7649996, 7775433, 7846063, 7923814 and 19 more].
- HSD17B10 catalyses a step that precedes the step catalysed by ACAA2 [PMID 7567999, 7649996, 7775433, 7846063, 7923814, 7946524 and 15 more]; ACAT1 [PMID 676035, 5725512, 12696021, 12872843, 15342248, 17143551 and 2 more]; ACAT2 [PMID 12696021]; DLD, HADHA; ECHS1 [PMID 4452359, 6137188, 7558027, 7567999, 7649996, 7775433 and 23 more]; HADHB [PMID 7558027, 7567999, 7649996, 7775433, 7846063, 7923814 and 20 more]; HADH [PMID 4452359, 6137188, 7567999, 7834997, 8962082, 11750882].
- SLC25A2 catalyses a step that precedes the step catalysed by AASS.
- SLC7A2 catalyses a step that precedes the step catalysed by SLC25A2 [PMID 1348489, 7534987, 8954799, 11342143, 11414754, 11591158 and 4 more].
- Each of trans-dec-2-enoyl-CoA, trans-oct-2-enoyl-CoA is consumed under control of ECHS1 [PMID 13295248]; HADHA, HADHB.
- Coenzyme A is consumed under control of ACAA2, ACAT1, ACAT2, ACSL1, CPT1A, CPT2, DHTKD1, DLD, DLST, HADHA, HADHB.
- acetoacetyl-CoA is consumed under control of ACAT1, ACAT2, HADHA, HADHB.
- acetyl-CoA is consumed under control of ACAA2, ACAT1, ACAT2, HADHA, HADHB.
- water is consumed under control of ECHS1, HADHA, HADHB.
- Each of hydron, NAD(+), NADH is consumed under control of HADH, HADHA, HADHB, HSD17B10.
- (R)-3-hydroxybutanoyl-CoA is consumed under control of ECHS1, HADH, HADHA, HADHB, HSD17B10.
- crotonoyl-CoA is consumed under control of ACADL, ACADM, ACADS, ACADSB, ECHS1.
- 3-oxopalmitoyl-CoA is consumed under control of ACAA2, HADH; HADHA, HADHB [PMID 1550553].
- lauroyl-CoA is consumed under control of ACAA2, ACADL, ACADM, HADHA, HADHB.
- glutaryl-CoA is consumed under control of GCDH.
- palmitoyl-CoA is consumed under control of ACADL, ACADM, ACADVL, CPT1A, CPT2.
- myristoyl-CoA is consumed under control of ACAA2, HADHA, HADHB; ACADL [PMID 1540149, 13295225].
- octanoyl-CoA is consumed under control of ACAA2, ACADL, HADHA, HADHB.
- 2-oxoadipic acid is consumed under control of AADAT, DHTKD1, DLD, DLST.
- hexadecanoic acid is consumed under control of ACSL1 [PMID 1531127, 10548543, 17379924, 17681178].
- Each of L-glutamic acid, 2-aminoadipic acid is consumed under control of AADAT.
- (R)-carnitine is consumed under control of CPT1A [PMID 44, 1988962, 3955080, 7551818, 7977144, 8214594 and 30 more]; CPT2 [PMID 44, 1528846, 1988962, 3955080, 7551818, 7977144 and 31 more].
- L-saccharopine is consumed under control of AASS [PMID 6434529, 10775527].
- allysine is consumed under control of ALDH7A1 [PMID 21185811].
- O-palmitoyl-L-carnitine is consumed under control of CPT1A; CPT2 [PMID 1528846, 1988962, 7711730].
- L-lysine is consumed under control of AASS.
- Each of (S)-3-hydroxypalmitoyl-CoA, (S)-3-hydroxytetradecanoyl-CoA is consumed under control of ECHS1, HADH; HADHA, HADHB [PMID 1550553].
- hexanoyl-CoA is consumed under control of ACAA2, ACADL, ACADM, ACADS, ACADSB, HADHA, HADHB.
- 3-oxohexanoyl-CoA is consumed under control of HADHA, HADHB [PMID 1550553]; HADH, HSD17B10.
- (S)-3-hydroxylauroyl-CoA is consumed under control of ECHS1, HADHA, HADHB; HADH [PMID 8687463].
- Each of trans-tetradec-2-enoyl-CoA, (E)-hexadec-2-enoyl-CoA(4-) is consumed under control of ECHS1; HADHA, HADHB [PMID 1550553].
- Each of 3-oxolauroyl-CoA, 3-oxotetradecanoyl-CoA is consumed under control of HADHA, HADHB [PMID 1550553]; HADH.
- Each of 3-oxooctanoyl-CoA, 3-oxodecanoyl-CoA is consumed under control of ACAA2, HADH, HSD17B10; HADHA, HADHB [PMID 1550553].
- Each of (S)-3-hydroxyhexanoyl-CoA, (S)-3-hydroxydecanoyl-CoA, (S)-3-hydroxyoctanoyl-CoA is consumed under control of ECHS1, HADHA, HADHB, HSD17B10; HADH [PMID 8687463].
- decanoyl-CoA is consumed under control of ACAA2, HADHA, HADHB; ACADM [PMID 3597357, 13295225].
- trans-hex-2-enoyl-CoA is consumed under control of ECHS1 [PMID 20195903, 20490924].
- L-pipecolic acid is consumed under control of PIPOX [PMID 10772957].
- 2-oxoglutaric acid is consumed under control of AADAT, AASS.
- butyryl-CoA(4-) is consumed under control of ACAA2 [PMID 20195903, 20490924]; ACADL, ACAT1; ACADM, ACADSB [PMID 2565344]; ACADS [PMID 2565344, 3597357, 13295225, 20195903, 20490924].
- trans-dec-2-enoyl-CoA is used to produce (S)-3-hydroxydecanoyl-CoA [PMID 13295248].
- Coenzyme A is used to produce (R)-carnitine, acetyl-CoA, adenosine 5'-monophosphate, glutaryl-CoA, hexanoyl-CoA, myristoyl-CoA, octanoyl-CoA, palmitoyl-CoA.
- acetoacetyl-CoA is used to produce (R)-3-hydroxybutanoyl-CoA, acetyl-CoA.
- acetyl-CoA is used to produce 3-oxodecanoyl-CoA, 3-oxohexanoyl-CoA, 3-oxolauroyl-CoA, 3-oxooctanoyl-CoA, 3-oxopalmitoyl-CoA, 3-oxotetradecanoyl-CoA, Coenzyme A, acetoacetyl-CoA.
- water is used to produce (R)-3-hydroxybutanoyl-CoA, (S)-3-hydroxydecanoyl-CoA, (S)-3-hydroxyhexanoyl-CoA, (S)-3-hydroxyoctanoyl-CoA, (S)-3-hydroxypalmitoyl-CoA, (S)-3-hydroxytetradecanoyl-CoA.
- Each of hydron, NADH is used to produce (S)-3-hydroxydecanoyl-CoA, (S)-3-hydroxyhexanoyl-CoA, (S)-3-hydroxylauroyl-CoA, (S)-3-hydroxyoctanoyl-CoA, (S)-3-hydroxypalmitoyl-CoA, (S)-3-hydroxytetradecanoyl-CoA, NAD(+).
- (R)-3-hydroxybutanoyl-CoA is used to produce NADH, acetoacetyl-CoA, crotonoyl-CoA, hydron, water.
- crotonoyl-CoA is used to produce (R)-3-hydroxybutanoyl-CoA, butyryl-CoA(4-).
- 3-oxopalmitoyl-CoA is used to produce (S)-3-hydroxypalmitoyl-CoA, NAD(+), acetyl-CoA; myristoyl-CoA [PMID 1550553].
- lauroyl-CoA is used to produce 3-oxotetradecanoyl-CoA, Coenzyme A, trans-tetradec-2-enoyl-CoA.
- glutaryl-CoA is used to produce crotonoyl-CoA.
- palmitoyl-CoA is used to produce (E)-hexadec-2-enoyl-CoA(4-), Coenzyme A, O-palmitoyl-L-carnitine.
- myristoyl-CoA is used to produce 3-oxopalmitoyl-CoA, Coenzyme A; trans-tetradec-2-enoyl-CoA [PMID 1540149, 13295225].
- octanoyl-CoA is used to produce 3-oxodecanoyl-CoA, Coenzyme A; trans-oct-2-enoyl-CoA [PMID 3597357, 13295225].
- 2-oxoadipic acid is used to produce 2-aminoadipic acid, 2-oxoglutaric acid, glutaryl-CoA.
- hexadecanoic acid is used to produce palmitoyl-CoA; adenosine 5'-monophosphate [PMID 1531127, 8584017].
- NAD(+) is used to produce 3-oxodecanoyl-CoA, 3-oxohexanoyl-CoA, 3-oxolauroyl-CoA, 3-oxooctanoyl-CoA, 3-oxopalmitoyl-CoA, 3-oxotetradecanoyl-CoA, NADH, acetoacetyl-CoA, hydron.
- L-glutamic acid is used to produce 2-aminoadipic acid, 2-oxoglutaric acid.
- (R)-carnitine is used to produce Coenzyme A; O-palmitoyl-L-carnitine [PMID 1735445, 1988962, 2355017, 6361812, 7892212].
- L-saccharopine is used to produce L-glutamic acid, allysine.
- allysine is used to produce 1-piperideine-6-carboxylic acid, 2-aminoadipic acid.
- O-palmitoyl-L-carnitine is used to produce palmitoyl-CoA; (R)-carnitine [PMID 1528846, 1735445, 1988962, 2355017, 6361812, 7892212].
- L-lysine is used to produce L-saccharopine.
- (S)-3-hydroxypalmitoyl-CoA is used to produce (E)-hexadec-2-enoyl-CoA(4-), NADH, hydron, water; 3-oxopalmitoyl-CoA [PMID 1550553].
- (S)-3-hydroxytetradecanoyl-CoA is used to produce NADH, hydron, trans-tetradec-2-enoyl-CoA, water; 3-oxotetradecanoyl-CoA [PMID 1550553, 1651711, 7150615, 8188243, 8687463, 9553139 and 2 more].
- trans-oct-2-enoyl-CoA is used to produce (S)-3-hydroxyoctanoyl-CoA [PMID 8012501, 8188243, 13295248].
- hexanoyl-CoA is used to produce 3-oxooctanoyl-CoA, Coenzyme A; trans-hex-2-enoyl-CoA [PMID 1774065, 3597357, 6240978, 7876265, 12654921, 17603022].
- 3-oxohexanoyl-CoA is used to produce (S)-3-hydroxyhexanoyl-CoA, NAD(+).
- (S)-3-hydroxylauroyl-CoA is used to produce NADH, hydron, trans-tetradec-2-enoyl-CoA; 3-oxolauroyl-CoA [PMID 1550553, 1651711, 7150615, 8188243, 8687463, 9553139 and 2 more].
- trans-tetradec-2-enoyl-CoA is used to produce (S)-3-hydroxytetradecanoyl-CoA [PMID 1550553].
- 3-oxolauroyl-CoA is used to produce NAD(+); (S)-3-hydroxylauroyl-CoA [PMID 1550553, 1651711, 7150615, 8188243, 8687463, 9553139 and 2 more].
- 3-oxooctanoyl-CoA is used to produce (S)-3-hydroxyoctanoyl-CoA, NAD(+), acetyl-CoA; hexanoyl-CoA [PMID 1121274, 1679347, 3194209, 6378901, 8241273].
- (S)-3-hydroxyhexanoyl-CoA is used to produce NADH, hydron, trans-hex-2-enoyl-CoA, water; 3-oxohexanoyl-CoA [PMID 1550553, 1651711, 7150615, 8188243, 8687463, 9553139 and 2 more].
- (S)-3-hydroxydecanoyl-CoA is used to produce NADH, hydron, trans-dec-2-enoyl-CoA, water; 3-oxodecanoyl-CoA [PMID 1550553, 1651711, 7150615, 8188243, 8687463, 9553139 and 2 more].
- decanoyl-CoA is used to produce trans-dec-2-enoyl-CoA [PMID 3597357, 13295225]; 3-oxolauroyl-CoA, Coenzyme A.
- 3-oxodecanoyl-CoA is used to produce NAD(+), acetyl-CoA; octanoyl-CoA [PMID 1550553]; (S)-3-hydroxydecanoyl-CoA [PMID 1550553, 1651711, 7150615, 8188243, 8687463, 9553139 and 2 more].
- (S)-3-hydroxyoctanoyl-CoA is used to produce NADH, hydron, trans-oct-2-enoyl-CoA, water; 3-oxooctanoyl-CoA [PMID 1550553, 1651711, 7150615, 8188243, 8687463, 9553139 and 2 more].
- trans-hex-2-enoyl-CoA is used to produce (S)-3-hydroxyhexanoyl-CoA [PMID 8012501, 8188243].
- 3-oxotetradecanoyl-CoA is used to produce (S)-3-hydroxytetradecanoyl-CoA, NAD(+).
- L-pipecolic acid is used to produce hydrogen peroxide [PMID 10772957]; 1-piperideine-6-carboxylic acid.
- 2-oxoglutaric acid is used to produce 2-oxoadipic acid, L-glutamic acid, L-saccharopine.
- 2-aminoadipic acid is used to produce 2-oxoadipic acid, L-glutamic acid.
- 1-piperideine-6-carboxylic acid is used to produce allysine.
- butyryl-CoA(4-) is used to produce 3-oxohexanoyl-CoA, Coenzyme A, crotonoyl-CoA.
- (E)-hexadec-2-enoyl-CoA(4-) is used to produce (S)-3-hydroxypalmitoyl-CoA [PMID 1550553, 8012501, 8188243].
- AADAT controls production of 2-aminoadipic acid, 2-oxoadipic acid, 2-oxoglutaric acid, L-glutamic acid.
- AASS controls production of L-glutamic acid, allysine; L-saccharopine [PMID 6434529, 10775527].
- ACAA2 controls production of 3-oxodecanoyl-CoA, 3-oxohexanoyl-CoA, 3-oxolauroyl-CoA, 3-oxooctanoyl-CoA, 3-oxopalmitoyl-CoA, 3-oxotetradecanoyl-CoA, Coenzyme A, acetyl-CoA, hexanoyl-CoA, myristoyl-CoA, octanoyl-CoA.
- ACADL controls production of (E)-hexadec-2-enoyl-CoA(4-), butyryl-CoA(4-), crotonoyl-CoA, trans-hex-2-enoyl-CoA, trans-oct-2-enoyl-CoA; trans-tetradec-2-enoyl-CoA [PMID 1540149, 13295225].
- ACADM controls production of trans-dec-2-enoyl-CoA [PMID 3597357, 13295225]; (E)-hexadec-2-enoyl-CoA(4-), crotonoyl-CoA, trans-hex-2-enoyl-CoA, trans-tetradec-2-enoyl-CoA; butyryl-CoA(4-) [PMID 20195903, 20490924].
- Each of ACADS, ACADSB controls production of butyryl-CoA(4-), crotonoyl-CoA, trans-hex-2-enoyl-CoA.
- ACADVL controls production of (E)-hexadec-2-enoyl-CoA(4-) [PMID 1540149, 13295225].
- ACAT1 controls production of 3-oxohexanoyl-CoA, Coenzyme A, acetoacetyl-CoA, acetyl-CoA.
- ACAT2 controls production of Coenzyme A, acetoacetyl-CoA, acetyl-CoA.
- ACSL1 controls production of palmitoyl-CoA; adenosine 5'-monophosphate [PMID 1531127, 9784915, 10479480, 10675551, 11060359, 11356164 and 2 more].
- ALDH7A1 controls production of 2-aminoadipic acid.
- CPT1A controls production of Coenzyme A, palmitoyl-CoA; (R)-carnitine [PMID 44, 3955080, 7551818, 7977144, 8214594, 8491807 and 29 more]; O-palmitoyl-L-carnitine [PMID 1988962, 9344464, 9691089, 11356169, 11790793, 14517221 and 2 more].
- CPT2 controls production of Coenzyme A, palmitoyl-CoA; (R)-carnitine [PMID 44, 1528846, 1988962, 3955080, 7551818, 7977144 and 31 more]; O-palmitoyl-L-carnitine [PMID 1528846, 1988962].
- Each of DHTKD1, DLD, DLST controls production of glutaryl-CoA.
- ECHS1 controls production of (E)-hexadec-2-enoyl-CoA(4-), (R)-3-hydroxybutanoyl-CoA, (S)-3-hydroxypalmitoyl-CoA, (S)-3-hydroxytetradecanoyl-CoA, crotonoyl-CoA, trans-dec-2-enoyl-CoA, trans-hex-2-enoyl-CoA, trans-oct-2-enoyl-CoA, trans-tetradec-2-enoyl-CoA, water; (S)-3-hydroxyhexanoyl-CoA, (S)-3-hydroxyoctanoyl-CoA [PMID 13295248]; (S)-3-hydroxydecanoyl-CoA [PMID 1730577, 1912723, 7318031, 13295248].
- GCDH controls production of crotonoyl-CoA.
- HADH controls production of (S)-3-hydroxydecanoyl-CoA, (S)-3-hydroxyhexanoyl-CoA, (S)-3-hydroxylauroyl-CoA, (S)-3-hydroxyoctanoyl-CoA, (S)-3-hydroxypalmitoyl-CoA, (S)-3-hydroxytetradecanoyl-CoA, 3-oxopalmitoyl-CoA, 3-oxotetradecanoyl-CoA, NAD(+), NADH, acetoacetyl-CoA, hydron; 3-oxodecanoyl-CoA, 3-oxohexanoyl-CoA, 3-oxolauroyl-CoA, 3-oxooctanoyl-CoA [PMID 8687463].
- Each of HADHA, HADHB controls production of (E)-hexadec-2-enoyl-CoA(4-), (R)-3-hydroxybutanoyl-CoA, (S)-3-hydroxydecanoyl-CoA, (S)-3-hydroxyhexanoyl-CoA, (S)-3-hydroxylauroyl-CoA, (S)-3-hydroxyoctanoyl-CoA, 3-oxodecanoyl-CoA, 3-oxohexanoyl-CoA, 3-oxolauroyl-CoA, 3-oxooctanoyl-CoA, Coenzyme A, NAD(+), NADH, acetoacetyl-CoA, acetyl-CoA, hexanoyl-CoA, hydron, trans-dec-2-enoyl-CoA, trans-oct-2-enoyl-CoA, trans-tetradec-2-enoyl-CoA, water; (S)-3-hydroxypalmitoyl-CoA, (S)-3-hydroxytetradecanoyl-CoA, 3-oxopalmitoyl-CoA, 3-oxotetradecanoyl-CoA, myristoyl-CoA, octanoyl-CoA [PMID 1550553].
- HSD17B10 controls production of (S)-3-hydroxydecanoyl-CoA, (S)-3-hydroxyhexanoyl-CoA, (S)-3-hydroxyoctanoyl-CoA, 3-oxodecanoyl-CoA, 3-oxohexanoyl-CoA, 3-oxooctanoyl-CoA, NAD(+), NADH, acetoacetyl-CoA, hydron.
- PIPOX controls production of hydrogen peroxide [PMID 10642506, 10772957, 24043460]; 1-piperideine-6-carboxylic acid [PMID 10772957].
- trans-dec-2-enoyl-CoA reacts with water.
- Coenzyme A reacts with 2-oxoadipic acid, 3-oxodecanoyl-CoA, 3-oxooctanoyl-CoA, 3-oxopalmitoyl-CoA, O-palmitoyl-L-carnitine, acetoacetyl-CoA, hexadecanoic acid.
- acetyl-CoA reacts with butyryl-CoA(4-), decanoyl-CoA, hexanoyl-CoA, lauroyl-CoA, myristoyl-CoA, octanoyl-CoA.
- water reacts with (E)-hexadec-2-enoyl-CoA(4-), crotonoyl-CoA, trans-hex-2-enoyl-CoA, trans-oct-2-enoyl-CoA, trans-tetradec-2-enoyl-CoA.
- hydron reacts with 3-oxodecanoyl-CoA, 3-oxohexanoyl-CoA, 3-oxolauroyl-CoA, 3-oxooctanoyl-CoA, 3-oxopalmitoyl-CoA, 3-oxotetradecanoyl-CoA, NADH.
- (R)-3-hydroxybutanoyl-CoA reacts with NAD(+).
- 3-oxopalmitoyl-CoA reacts with NADH.
- palmitoyl-CoA reacts with (R)-carnitine.
- 2-oxoadipic acid reacts with L-glutamic acid.
- NAD(+) reacts with (S)-3-hydroxydecanoyl-CoA, (S)-3-hydroxyhexanoyl-CoA, (S)-3-hydroxylauroyl-CoA, (S)-3-hydroxyoctanoyl-CoA, (S)-3-hydroxypalmitoyl-CoA, (S)-3-hydroxytetradecanoyl-CoA.
- NADH reacts with 3-oxodecanoyl-CoA, 3-oxohexanoyl-CoA, 3-oxolauroyl-CoA, 3-oxooctanoyl-CoA, 3-oxotetradecanoyl-CoA.
- L-lysine reacts with 2-oxoglutaric acid.
- 2-oxoglutaric acid reacts with 2-aminoadipic acid.
- Each of ACADL, ACADM, ACADS, ACADSB, ACADVL controls transport of the chemical flavoprotein.
- Each of SLC25A2, SLC7A2 controls transport of the chemical L-lysine.
- Found in complexes with one another: DHTKD1, DLD, DLST [PMID 29211711].
- Found in complexes with one another: HADHA, HADHB [PMID 8163672, 14681455, 29915090].

Genes (26): AADAT, AASS, ACAA2, ACADL, ACADM, ACADS, ACADSB, ACADVL, ACAT1, ACAT2, ACSL1, ALDH7A1, CPT1A, CPT2, DHTKD1, DLD, DLST, ECHS1, GCDH, HADH, HADHA, HADHB, HSD17B10, PIPOX, SLC25A2, SLC7A2
Small molecules (49): (E)-hexadec-2-enoyl-CoA(4-); (R)-3-hydroxybutanoyl-CoA; (R)-carnitine; (S)-3-hydroxydecanoyl-CoA; (S)-3-hydroxyhexanoyl-CoA; (S)-3-hydroxylauroyl-CoA; (S)-3-hydroxyoctanoyl-CoA; (S)-3-hydroxypalmitoyl-CoA; (S)-3-hydroxytetradecanoyl-CoA; 1-piperideine-6-carboxylic acid; 2-aminoadipic acid; 2-oxoadipic acid; 2-oxoglutaric acid; 3-oxodecanoyl-CoA; 3-oxohexanoyl-CoA; 3-oxolauroyl-CoA; 3-oxooctanoyl-CoA; 3-oxopalmitoyl-CoA; 3-oxotetradecanoyl-CoA; Coenzyme A; L-glutamic acid; L-lysine; L-pipecolic acid; L-saccharopine; NAD(+); NADH; O-palmitoyl-L-carnitine; acetoacetyl-CoA; acetyl-CoA; adenosine 5'-monophosphate; allysine; butyryl-CoA(4-); crotonoyl-CoA; decanoyl-CoA; flavoprotein; glutaryl-CoA; hexadecanoic acid; hexanoyl-CoA; hydrogen peroxide; hydron; lauroyl-CoA; myristoyl-CoA; octanoyl-CoA; palmitoyl-CoA; trans-dec-2-enoyl-CoA; trans-hex-2-enoyl-CoA; trans-oct-2-enoyl-CoA; trans-tetradec-2-enoyl-CoA; water

Pathway: Glutaric Aciduria Type I